Caption: Cartoon model of ER–PM junction (store-operated Ca2+ entry system pathway). (A) Orai’s monomeric structure: TM1-4 and its C- and N-terminal endings facing the cytosol. (B) Orai channel structure: The channel is conformed by six subunits (monomers) which interact with each other due to the hydrophobic cluster (E106, V102, F99, R91) in their respective TM1. These interactions leave the ion pore at the center of the channel, and it is also stabilized by the TM1–TM2 turret, causing the channel’s selectivity. (C) STIM1 resting state: This protein seems to dimerize in basal conditions. STIM1 monomer’s structure consists of the EF-SAM calcium sensor, facing the ER-lumen, the TM domain, and the CC1, SOAR/CAD segments oriented to the cytosol. The STIM1 monomer in the presence of calcium is folded into the cytosol domain due to hydrophobic interactions between the coiled coils. (D) STIM1 extended state: STIM1 interacts with EB1 protein, helping to remodel the ER and forming STIM1 clusters near the PM; its polybasic tail also seems to interact with the PM. When there is a Ca2+ depletion in the ER lumen, STIM1 suffers a conformational change, and both monomers release its SOAR/CAD segments, which, in turn, interact with Orai. (E) Possible activation of Orai: STIM1 could contribute to either rotate Orai’s helices or help the subunits’ outward movement. Orai loses its high permeability and allows the entry of extracellular calcium. TM, transmembrane helices; EF-SAM, EF hand 1, non-canonical ER hand 2, and sterile alfa motile; CC1, coiled coil 1; SOAR/CAD, Stim1-Orai1 activating region/CRAC activation domain; EB1, microtubule plus-end tracking of end binding protein 1; cyt, cytosol; ER, endoplasmic reticulum; PM, plasma membrane.
Paper: Relevance of Membrane Contact Sites in Cancer Progression. Aurora Gil-Hernández, et al. Front Cell Dev Biol. 2020;8:622215. PMC7835521, F2
Pathway figure: Cartoon model of ER–PM junction (store-operated Ca2+ entry system pathway)
